Organism: Mycolicibacterium gilvum (strain PYR-GCK) (Mycobacterium gilvum (strain PYR-GCK))

Sub-pathway: 1-deoxy-D-xylulose 5-phosphate from D-glyceraldehyde 3-phosphate and pyruvate
Step 1 of 1: 1-deoxy-D-xylulose-5-phosphate synthase, gene dxs (Mflv_3923), UniProt A4TCS5, EC 2.2.1.7
  D-glyceraldehyde 3-phosphate + pyruvate + H(+) = 1-deoxy-D-xylulose 5-phosphate + CO2 [RHEA:12605]
  Cofactors: Mg(2+), thiamine diphosphate
  Function: Catalyzes the acyloin condensation reaction between C atoms 2 and 3 of pyruvate and glyceraldehyde 3-phosphate to yield 1-deoxy-D-xylulose-5-phosphate (DXP).
  Evidence for the pathway: by sequence model

Pathway: 1-deoxy-D-xylulose 5-phosphate biosynthesis (metabolic intermediate biosynthesis) in Mycolicibacterium gilvum (strain PYR-GCK) (Mycobacterium gilvum (strain PYR-GCK)).
